# CRISPR-associated protein Csm4
KEGG ortholog K19139
Symbol: csm4

[Functional classification]
KEGG Orthology (KO) > Brite Hierarchies > Protein families: signaling and cellular processes > Prokaryotic defense system
Prokaryotic defense system > CRISPR-Cas system > Type III CRISPR-Cas system > Subtype III-A factors

[Genes in model organisms]
Mycobacterium tuberculosis H37Rv: Rv2820c

[Cross-references]
COG: COG1567

[References]
Staals RH et al. RNA targeting by the type III-A CRISPR-Cas Csm complex of Thermus thermophilus. Mol Cell 56:518-30 (2014) doi:10.1016/j.molcel.2014.10.005
